FucR regulon
Bifidobacterium breve DSM 20213, RegPrecise 3

Biological process: Fucose utilization
Effector: Fucose
Regulator family: LacI
Regulator locus tag: BIFBRE_00139
Regulog: FucR - Bifidobacteriaceae
Regulator type: Transcription factor
Size: 2 genes in 2 operons
Method: comparative genomics reconstruction; positions are relative to the first gene's start codon

Regulated operons:
Operon fucD
  Site: AAAAATTTTCGCAAATAGGC at -88 (score 5)
  fucD (BIFBRE_00138): L-fuconate dehydratase (EC 4.2.1.68)
Operon fucR
  Site: GCCTATTTGCGAAAATTTTT at 79 (score 5)
  fucR (BIFBRE_00139): Transcriptional regulator of L-fucose utilization, LacI family
